Uptake of peptides

Organism: Bacillus subtilis 168
Source: SubtiWiki functional category

Genes and their functions:
- appA/1 (BSU_11381): unknown
   product: oligopeptide ABC transporter
   localization: attached to the cell membrane (via appB-appC) [PMID 10092453]
- appA/2 (BSU_11382): unknown
   product: oligopeptide ABC transporter
- appB (BSU_11390): uptake of oligopeptides
   product: oligopeptide ABC transporter (permease)
   localization: cell membrane [PMID 10092453]
- appC (BSU_11400): uptake of oligopeptides
   product: oligopeptide ABC transporter (permease)
   localization: cell membrane [PMID 10092453, 18763711]
- appD (BSU_11360): uptake of oligopeptides
   product: oligopeptide ABC transporter (ATP-binding protein))
   localization: attached to the cell membrane (via appB-appC) [PMID 10092453]
- appF (BSU_11370): uptake of oligopeptides
   product: oligopeptide ABC transporter (ATP-binding protein)
   localization: attached to the cell membrane (via appB-appC) [PMID 10092453]
- dppB (BSU_12930): uptake of dipeptides
   product: dipeptide ABC transporter (permease)
   localization: cell membrane [PMID 10092453]
- dppC (BSU_12940): uptake of dipeptides
   product: dipeptide ABC transporter (permease)
   localization: cell membrane [PMID 10092453]
- dppD (BSU_12950): uptake of dipeptides
   product: dipeptide ABC transporter (ATP-binding protein)
   localization: attached to the cell membrane (via dppB-dppC) [PMID 10092453]
- dppE (BSU_12960): uptake of dipeptides
   product: dipeptide ABC transporter (dipeptide-binding protein)
   localization: attached to the cell membrane (via dppB-dppC) [PMID 10092453, 18763711]
- oppA (BSU_11430): initiation of sporulation, competence development
   product: oligopeptide ABC transporter (binding protein)
   reaction: required for the uptake of quorum sensing peptides such as phrH [PMID 21908671]
   modification: phosphorylation on (Tyr-301 OR Tyr-303) AND Thr-470 [PMID 17218307]
   localization: attached to the cell membrane (via oppB-oppC) [PMID 10092453]; at the outer side of the cell: extracellular (signal peptide) [PMID 18957862],  lipid modification as retention signal [PMID 18763711]
- oppB (BSU_11440): initiation of sporulation, competence development
   product: oligopeptide ABC transporter (permease)
   reaction: required for the uptake of quorum sensing peptides such as phrH [PMID 21908671]
   localization: cell membrane [PMID 10092453, 18763711]
- oppC (BSU_11450): initiation of sporulation, competence development
   product: oligopeptide ABC transporter (permease)
   reaction: required for the uptake of quorum sensing peptides such as phrH [PMID 21908671]
   localization: cell membrane [PMID 10092453]
- oppD (BSU_11460): initiation of sporulation, competence development
   product: oligopeptide ABC transporter (ATP-binding protein)
   reaction: required for the uptake of quorum sensing peptides such as phrH [PMID 21908671]
   localization: attached to the cell membrane (via oppB-oppC) [PMID 10092453]
- oppF (BSU_11470): initiation of sporulation, competence development
   product: oligopeptide ABC transporter (ATP-binding protein)
   reaction: required for the uptake of quorum sensing peptides such as phrH [PMID 21908671]
   localization: attached to the cell membrane (via oppB-oppC) [PMID 10092453]
- ykfD (BSU_13000): uptake of dipeptides
   product: dipeptide ABC transporter (permease)
   localization: attached to the cell membrane (via dppB-dppC) [PMID 10092453]

Parent categories: Cellular processes > Transporters > ABC transporters > Importers
